Transcriptomic and metabolomic characterization of antibacterial activity of Melastoma dodecandrum
Transcriptomic and metabolomic characterization of antibacterial activity of Melastoma dodecandrum . Wee Han Poh, et al. Front Plant Sci. 2023;14:1205725. PMC10525717, F6

Co-expression network analysis reveals a transcriptional association between specialized metabolic pathways and hormones. (A) Nodes represent pathways, while edges connect significantly connected pathways. Edges within the same pathway type are colored blue, while edges connecting different pathway types are colored gray. Node colors represent different pathway types. (B) Ethylene (left) and phytosterol (right) biosynthesis pathways. Nodes represent enzymes, while edges connect enzymes correlated with r>0.6. Edges within the same pathway are blue, while edges connecting two pathways are gray.
